Ortholog: serine-type D-Ala-D-Ala endopeptidase (penicillin-binding protein 7)
KEGG ortholog K07262
Symbol: pbpG
EC: 3.4.21.-

[Functional classification]
KEGG Orthology (KO) > Brite Hierarchies > Protein families: metabolism > Peptidases and inhibitors
KEGG Orthology (KO) > Brite Hierarchies > Protein families: metabolism > Peptidoglycan biosynthesis and degradation proteins
Peptidases and inhibitors > Serine peptidases > Family S11: D-Ala-D-Ala carboxypeptidase A family
Peptidoglycan biosynthesis and degradation proteins > Peptidoglycan biosynthesis and degradation > DD-Carboxypeptidase/DD-Endopeptidase (Low molecular weight PBP)

[Genes in model organisms]
Escherichia coli K-12 MG1655: pbpG
Pseudomonas aeruginosa PAO1: pbpG

[Cross-references]
COG: COG1686

[References]
Kenyon WJ et al. Sigma(s)-Dependent carbon-starvation induction of pbpG (PBP 7) is required for the starvation-stress response in Salmonella enterica serovar Typhimurium. Microbiology 153:2148-58 (2007) doi:10.1099/mic.0.2007/005199-0
Song J et al. Comparative analysis of Pseudomonas aeruginosa penicillin-binding protein 7 in the context of its membership in the family of low-molecular-mass PBPs. Microbiology 144 ( Pt 4):975-83 (1998) PMID:9579071
Henderson TA et al. Identification and cloning of the gene encoding penicillin-binding protein 7 of Escherichia coli. J Bacteriol 177:2074-9 (1995) PMID:7721700
